BTG2 (Homo sapiens): relations recorded in Comparative Toxicogenomics Database
Gene-to-gene relations here were derived automatically, often by joining two papers through a shared chemical. They need not mean that one gene acts on the other.

BTG2 has its expression controlled by CNR2 [PMID 10821843]; EGF [PMID 24758408]; INS [PMID 28628672]; NOG [PMID 27188386]; TGFB1 [PMID 30165855]; TP53 [PMID 8944033, 11814693, 15016801, 17982676, 22100608, 23566959 and 1 more].
BTG2 has its state changed by ALDH1A1 [PMID 16782888, 27793605]; ALDH1A2 [PMID 10862743, 12547725, 16166285, 16368932, 16782888, 16818722 and 4 more]; ALDH1A3 [PMID 16207763, 16782888, 16836633, 17473173, 17526768, 18831967 and 1 more]; CYP26A1 [PMID 16782888, 18059332]; CYP26B1 [PMID 16782888, 29379198]; HCAR2 [PMID 16386710, 16782888]; HCAR3 [PMID 16386710, 16782888]; HMOX1 [PMID 16782888, 21660147]; PPARG [PMID 16782888]; PTGDS [PMID 16386710, 16782888]; PTGS1 [PMID 16386710, 16782888]; RDH10 [PMID 16782888, 16982809]; SDR16C5 [PMID 16782888, 27793605].
BTG2 is affected by (-)-demecolcine [PMID 23649840]; (S)-colchicine [PMID 24211769]; (S)-naringenin [PMID 36235125]; 15-acetyldeoxynivalenol [PMID 23792671]; 17beta-estradiol [PMID 24758408, 30165855, 31614463]; 2-palmitoylglycerol [PMID 37199045]; 3-isobutyl-1-methyl-7H-xanthine [PMID 28628672]; 3-methylcholanthrene [PMID 22100608]; 5-fluorouracil [PMID 17982676]; 6-O-methylguanine [PMID 29666243]; Arsenic [PMID 33736254]; Arsenic Trioxide [PMID 20458559, 22521957]; BKM120 [PMID 36139627]; CGP 52608 [PMID 28238834]; DDE [PMID 27589886]; Delta(9)-tetrahydrocannabinol [PMID 29691375, 32103029]; Goe 6976 [PMID 15302583]; Licochalcone B [PMID 33647349]; N(alpha)-methyl-L-tryptophan [PMID 31054353]; N-Nitrosopyrrolidine [PMID 32234424]; N-methyl-N'-nitro-N-nitrosoguanidine [PMID 24821435]; Resveratrol [PMID 19167446]; Vincristine [PMID 23649840]; Zinc deficiency [PMID 18593933]; adefovir pivoxil [PMID 25596134].
BTG2 is affected by adenine [PMID 24211769]; aflatoxin B1 [PMID 14600272, 15890375, 19770486, 20106945, 21632981, 21641981 and 8 more]; all-trans-retinoic acid [PMID 15498508, 16782888, 23724009, 23830798, 33167477]; all-trans-retinol [PMID 17234770]; alpha phellandrene [PMID 25075043]; antimonite [PMID 32076005]; antimycin A [PMID 33512557]; aristolochic acid A [PMID 33212167]; arsenite(3-) [PMID 32076005]; atrazine [PMID 22378314]; benzo[a]pyrene [PMID 20106945, 21569818, 21632981, 21714911, 21964900, 22100608 and 4 more]; benzo[a]pyrene diol epoxide I [PMID 20382639, 26238291]; bisphenol A [PMID 25181051, 27685785, 29275510, 32156529, 33243503, 34947998 and 3 more]; bisphenol F [PMID 28628672]; bromoacetate [PMID 19753638]; cadmium dichloride [PMID 25596134]; calcitriol [PMID 21592394]; chloroacetaldehyde [PMID 25596134]; chlorpromazine [PMID 15924885]; cidofovir anhydrous [PMID 25596134]; cisplatin [PMID 19561079, 21382384, 21532991, 22003191, 24280081, 24880025 and 7 more]; clodronic acid [PMID 25596134]; coumestrol [PMID 19167446]; crocidolite asbestos [PMID 18687144]; cyclophosphamide [PMID 29445054].
BTG2 is affected by cyclosporin A [PMID 25596134]; delphinidin [PMID 19182879]; dexamethasone [PMID 12782123, 28628672]; dieldrin [PMID 31068361]; dioxygen [PMID 25596134]; disodium selenite [PMID 24383545]; diuron [PMID 35967413]; divanadium pentaoxide [PMID 17459161]; dorsomorphin [PMID 27188386]; doxorubicin [PMID 16243910, 16705698, 18840609, 21382384, 25896364, 36227756]; ethyl methanesulfonate [PMID 23649840]; etoposide [PMID 21382384, 22003191, 24211769, 27358234]; formaldehyde [PMID 17938736, 23649840]; genistein [PMID 16705744]; hexadecanoic acid [PMID 33736254]; hydrogen peroxide [PMID 12414654, 18687144, 20044591, 21382384]; hydroquinone [PMID 23416264]; hydroxyurea [PMID 24211769]; ifosfamide [PMID 25596134]; indometacin [PMID 28628672]; leptomycin B [PMID 20803015]; melphalan [PMID 22363485]; menadione [PMID 12414654, 21382384]; mercury dibromide [PMID 26272509, 27188386]; methyl methanesulfonate [PMID 21382384, 22003191, 22100608, 23649840, 26011545].
BTG2 is affected by methylisothiazolinone [PMID 31629900]; myristicin [PMID 24792648]; nickel dichloride [PMID 23566959, 28552779]; niclosamide [PMID 36318118]; oxaliplatin [PMID 36536508]; p-chloromercuribenzoic acid [PMID 26272509, 27188386]; paracetamol [PMID 11264010, 15120968, 17202762, 18544908, 22230336, 26056430 and 3 more]; phenylmercury acetate [PMID 26272509, 27188386]; phorbol 13-acetate 12-myristate [PMID 15302583]; propanal [PMID 26079696]; quercetin [PMID 21632981]; quinomethionate [PMID 15387888]; raloxifene hydrochloride [PMID 22965848]; silicon dioxide [PMID 19073995, 22300531, 23221170]; sotorasib [PMID 36139627]; sulforaphane [PMID 26833863]; tamibarotene [PMID 15498508]; tert-butyl hydroperoxide [PMID 12414654, 21382384]; testosterone [PMID 21592394]; tetraphene [PMID 22236718]; torcetrapib [PMID 23228038]; trametinib [PMID 36139627]; trichostatin A [PMID 28542535]; valproic acid [PMID 25596134, 29154799, 31085223, 34779009]; zidovudine [PMID 23675285].
BTG2 is affected by zoledronic acid [PMID 20977926, 25596134].
BTG2 is in a complex with RARA; RORA.